cell-surface glycoconjugate-linked phosphonate biosynthesis

Organisms with evidence: Lancefieldella rimae
Source: MetaCyc
The source copy stores no step order; order and directions below are inferred from shared metabolites.

Identifier: PWY-8129
Pathway class: Macromolecule Modification; Phosphonate Metabolism
Expected taxonomic range: Bacteria

Reactions in order:
1. CTP + (2-aminoethyl)phosphonate => CMP-(2-aminoethyl)phosphonate + diphosphate (EC 2.7.7.107; RXN-21313)
   enzyme: (2-aminoethyl)phosphonate cytidylyltransferase [Lancefieldella rimae], encoded by pntC (ATORI0001_1348)
2. CMP-(2-aminoethyl)phosphonate + a glycoconjugate => a (2-aminoethyl)phosphonate-glycoconjugate + CMP + H+ (EC 2.7.1.-; RXN-21314)
   no enzyme is linked to this step in the database

Genes (1): pntC
